cilostazol
Type: synthetic organic, approved drug

Targets:
1. phosphodiesterase 3A [PDE3A] (inhibitor, inhibition; pIC50 6.7; human; PMID 10644042)
2. phosphodiesterase 3B [PDE3B] (inhibitor, inhibition, selective; pIC50 6.4; human; PMID 10644042)